Methylarsonite (cpd04506) in ModelSEED biochemistry

formula CH5AsO2, charge 0, mass 124.0; SMILES C[As](O)O; InChIKey OXBIRPQQKCQWGV-UHFFFAOYSA-N

Synonyms: MMA(III); MMAIII; MeAs(OH)2; Methanearsonous acid; Methylarsonous acid; Mma(III); Monomethylarsonous acid; methylarsonous acid

KEGG C07295; MetaCyc CPD-24334, METHYLARSONITE; ChEBI 17826

Formed in:
- 2 GSH + H+ + Methylarsonate => H2O + Oxidized glutathione + Methylarsonite (rxn04005, EC 1.20.4.2)
- 2 GSH + Methylarsonate <=> Oxidized glutathione + Methylarsonite (rxn06962, EC 1.20.4.2)
- 2 H2O + S-Adenosyl-L-methionine + thioredoxin-dithiol + arsenic triglutathione <=> S-Adenosyl-homocysteine + 3 GSH + H+ + Methylarsonite + trdox (rxn56719)
- 2 H2O + 2 H+ + a methylarsenite-[arsenite methyltransferase] <=> Methylarsonite + an [arsenite methyltransferase] (rxn58168)
- 2 H2O + S-Adenosyl-L-methionine + Red-Thioredoxin + arsenic triglutathione <=> S-Adenosyl-homocysteine + 3 GSH + H+ + Methylarsonite + Ox-Thioredoxin (rxn58292)
- Methylarsonite [outside] <=> Methylarsonite [inside] (rxn58520)
- H+ [outside] + Methylarsonite [inside] <=> H+ [inside] + Methylarsonite [outside] (rxn59321)
- Methylarsonite <=> Methylarsonite (rxn60737)
Consumed in:
- S-Adenosyl-L-methionine + Methylarsonite <=> S-Adenosyl-homocysteine + 2 H+ + Cacodylate (rxn06966, EC 2.1.1.137)
- Methylarsonite => 2 GSH + Methylarsonate (rxn46748, EC 1.20.4.2)
- O2 + 2 Methylarsonite <=> 2 H+ + 2 Methylarsonate (rxn58650)
- NADPH + O2 + Methylarsonite => H2O + NADP + Methylarsonate (rxn58897)
- O2 + Methylarsonite + Donor-H2 <=> Methanol + Arsenite + Acceptor (rxn59632)
- H2O + Methylarsonite => 2 GSH + H+ + Methylarsonate (rxn59799)
- 2 GSH + Methylarsonite => 2 H2O + monomethylarsino-diglutathione (rxn60091)